SNORD12 (Homo sapiens): relations recorded in Comparative Toxicogenomics Database

SNORD12 is affected by DDT [PMID 25014179]; Lactic Acid [PMID 30851411]; cisplatin [PMID 27392435]; versicolorin A [PMID 32106047].